CDP-choline:N-acylsphingosine cholinephosphotransferase
KEGG reaction R01891

Equation
CDP-choline + N-Acylsphingosine <=> CMP + Sphingomyelin

Compounds
- CMP (C00055, C9H14N3O8P)
- N-Acylsphingosine (C00195, C19H36NO3R)
- CDP-choline (C00307, C14H26N4O11P2)
- Sphingomyelin (C00550, C24H49N2O6PR)

Substrate-product pairs
- CMP / CDP-choline (RC00002)
- N-Acylsphingosine / Sphingomyelin (RC00017)

Pathways
- Sphingolipid metabolism (map00600)
- Metabolic pathways (map01100)

Enzymes
- ceramide cholinephosphotransferase (EC 2.7.8.3)

Cross-references
- RHEA: 16276
